Organism: Acetivibrio thermocellus (strain ATCC 27405 / DSM 1237 / JCM 9322 / NBRC 103400 / NCIMB 10682 / NRRL B-4536 / VPI 7372) (Clostridium thermocellum)

Member: Lipoprotein signal peptidase, gene lspA (Cthe_0909), UniProt A3DDW4, EC 3.4.23.36
  Release of signal peptides from bacterial membrane prolipoproteins. Hydrolyzes -Xaa-Yaa-Zaa-|-(S,diacylglyceryl)Cys-, in which Xaa is hydrophobic (preferably Leu), and Yaa (Ala or Ser) and Zaa (Gly or Ala) have small, neutral side chains.
  Location: Cell membrane; Multi-pass membrane protein
  Evidence for the pathway: by sequence model

Pathway: lipoprotein biosynthesis (signal peptide cleavage) (protein modification) in Acetivibrio thermocellus (strain ATCC 27405 / DSM 1237 / JCM 9322 / NBRC 103400 / NCIMB 10682 / NRRL B-4536 / VPI 7372) (Clostridium thermocellum).
